Organism: Homo sapiens
Category: Drug Action

## Compounds and other labels in the diagram
Pergolide

Pathway: Pergolide Drug Metabolism Action Pathway (PW145273)